# 4-hydroxybenzoyl-CoA thioesterase
KEGG ortholog K01075
EC: 3.1.2.23

Reactions catalysed
4-Hydroxybenzoyl-CoA + H2O <=> 4-Hydroxybenzoate + CoA (R01301)

Pathways
Ubiquinone and other terpenoid-quinone biosynthesis (map00130)
Benzoate degradation (map00362)
Metabolic pathways (map01100)
Biosynthesis of secondary metabolites (map01110)
Microbial metabolism in diverse environments (map01120)

Functional classification
Enzymes > 3. Hydrolases > 3.1  Acting on ester bonds > 3.1.2  Thioester hydrolases > 3.1.2.23  4-hydroxybenzoyl-CoA thioesterase

Genes in model organisms
Pseudomonas aeruginosa PAO1: PA0968

Cross-references
COG: COG0824
GO: 0018739

References
Chang KH et al. Isolation and characterization of the three polypeptide components of 4-chlorobenzoate dehalogenase from Pseudomonas sp. strain CBS-3. Biochemistry 31:5605-10 (1992) PMID:1610806
